MNXR109434: biphenyl,NADH:oxygen oxidoreductase (2,3-hydroxylating)

Reaction: NADH (MNXM10) + H(+) (MNXM1) + 4-chlorobiphenyl (MNXM6875) + O2 (MNXM735438) = (1S,2R)-3-(4-chlorophenyl)cyclohexa-3,5-diene-1,2-diol (MNXM5360) + NAD(+) (MNXM8)
Mass and charge balanced.
Compounds:
- NADH (MNXM10; chebi:57945), C21H27N7O14P2, charge -2, SMILES NC(=O)C1=CN([C@@H]2O[C@H](COP(=O)([O-])OP(=O)([O-])OC[C@H]3O[C@@H](N4C=NC5=C4N=CN=C5N)[C@H](O)[C@@H]3O)[C@@H](O)[C@H]2O)C=CC1
- H(+) (MNXM1; mnx:PROTON), H, charge 1, SMILES [H+]
- 4-chlorobiphenyl (MNXM6875; chebi:27757), C12H9Cl, charge 0, SMILES ClC1=CC=C(C2=CC=CC=C2)C=C1
- O2 (MNXM735438; chebi:15379), O2, charge 0, SMILES O=O
- (1S,2R)-3-(4-chlorophenyl)cyclohexa-3,5-diene-1,2-diol (MNXM5360; chebi:28974), C12H11ClO2, charge 0, SMILES O[C@@H]1C(C2=CC=C(Cl)C=C2)=CC=C[C@@H]1O
- NAD(+) (MNXM8; chebi:57540), C21H26N7O14P2, charge -1, SMILES NC(=O)C1=CC=C[N+]([C@@H]2O[C@H](COP(=O)([O-])OP(=O)([O-])OC[C@H]3O[C@@H](N4C=NC5=C4N=CN=C5N)[C@H](O)[C@@H]3O)[C@@H](O)[C@H]2O)=C1
EC numbers: 1.14.12.18 (biphenyl 2,3-dioxygenase)

The same reaction in each source database:
- KEGG R05261 (biphenyl,NADH:oxygen oxidoreductase (2,3-hydroxylating)): 4-Chlorobiphenyl + Oxygen + NADH + H+ <=> cis-2,3-Dihydro-2,3-dihydroxy-4'-chlorobiphenyl + NAD+
- ModelSEED rxn03573 (biphenyl,NADH:oxygen oxidoreductase (2,3-hydroxylating); R05261): NADH + O2 + H+ + 4-Chlorobiphenyl = NAD + cis-2,3-Dihydro-2,3-dihydroxy-4'-chlorobiphenyl
